Propionate-producing bacteria in the intestine may associate with skewed responses of IL10-producing regulatory T cells in patients with relapsing polychondritis
Propionate-producing bacteria in the intestine may associate with skewed responses of IL10-producing regulatory T cells in patients with relapsing polychondritis. Jun Shimizu, et al. PLoS One. 2018;13(9):e0203657. PMC6147427, F2

Several predominant gene functions of RP gut microbiota of this study (arrows) corresponded to several components of the succinate-propionate pathway. Veillonella species, Bacteroides species, and Acidaminococcus species utilize the pathway for the propionate production.
